Caption: The figure shows the structures of secondary metabolites identified from P. fijiensis that are known to be toxic to banana tissue, as well as the structure of 1,8-dihydroxynaphthalene (DHN), which is polymerized to produce DHN melanins. Some of the phytotoxic shunt metabolites are derived from this pathway [,,,,,,].
Paper: Genetic Characteristics and Metabolic Interactions between Pseudocercospora fijiensis and Banana: Progress toward Controlling Black Sigatoka. Roslyn D. Noar, et al. Plants (Basel). 2022 Apr;11(7):948. PMC9002641, F3
Pathway figure: Genetic Characteristics and Metabolic Interactions between Pseudocercospora fijiensis and Banana: Progress toward Controlling Black Sigatoka
